LMX1B (LIM homeobox transcription factor 1, beta)
Signalling relations curated in SPIKE. Organism: Homo sapiens.

Interacts with: FXR2 (IP) [PMID 16713569]; UBR7 (IP) [PMID 16713569]; KPNA3 (IP) [PMID 16713569]; ATP6V0D1 (IP) [PMID 16713569]